Dicopac (cpd01826) in ModelSEED biochemistry

formula C63H88CoN14O14P-2, charge -2, mass 1354.0; SMILES CC1=C2[N]3[C@@H]4[C@H](CC(N)=O)[C@@]2(C)CCC(=O)NC[C@@H](C)OP(=O)([O-])O[C@H]2[C@@H](O)[C@H](O[C@@H]2CO)n2c[n+](c5cc(C)c(C)cc52)[Co-3]325([C]#N)<-[N]3=C(C=C6[N+]2=C1[C@@H](CCC(N)=O)C6(C)C)[C@@H](CCC(N)=O)[C@](C)(CC(N)=O)C3=C(C)C1=[N]->5[C@]4(C)[C@@](C)(CC(N)=O)[C@@H]1CCC(N)=O; InChIKey RMRCNWBMXRMIRW-WZHZPDAFSA-L

Synonyms: CN-Cbl; CO-CYANOCOBALAMIN; Coalpha-[alpha-(5,6-dimethylbenzimidazolyl)]-Cobeta-cyanocobamide; Cyanocob(III)alamin; Cyanocobalamin; Vitamin B12 complex; alphamine; crystamine

KEGG C02823; MetaCyc CPD-315; ChEBI 17439

Formed in:
- NADP + HCN + Cbl => NADPH + Dicopac (rxn02151, EC 1.16.1.6)
- H2O [inside] + ATP [inside] + Dicopac [outside] => ADP [inside] + Phosphate [inside] + H+ [inside] + Dicopac [inside] (rxn18674, EC 3.6.3.33)
- NADP + 2 HCN + 2 CPD-20917 <=> NADPH + 2 H+ + 2 Dicopac + 2 RH (rxn44045, EC 1.16.1.6)
- NADP + 2 HCN + 2 cob(II)alamin-[cyanocobalamin reductase] <=> NADPH + H+ + 2 Dicopac + 2 apo-[cyanocobalamin reductase] (rxn49034)